Possible Homo sapiens genes, matched automatically to the figure's text: TLR2, MYD88, TLR4, TRAF6, TANK, CD14

Caption: TCM polysaccharides’ role in regulating tumor innate immune response. TCM polysaccharides (such as Ginseng polysaccharides) can trigger the DCs to secrete the TNF-α and IL-12 through the typical NF-κB signaling pathway by binding to TLR4/TLR2. Meanwhile, TCM Polysaccharides promote NK cells to kill tumor cells by directly recognizing the TLRs-MyD88 complex and eventually activating the MAPK and NF- κ B signaling pathway to produce TNF-α, IL-1β, and IL-6. TCM Polysaccharides (such as Astragalus membranaceus Polysaccharide) enhance the differentiation of monocytes into M1 macrophages through the combination with CD11 and CD14/TLR-4 complex. The elevated transcription of iNOS and expression of NO, TNF-α, and IL-1β is helpful in inhibiting tumor growth. TCM Polysaccharides can also activate the macrophages directly by binding to the TLR4
Paper: Antitumor immunostimulatory activity of the traditional Chinese medicine polysaccharide on hepatocellular carcinoma. Yang Liu, et al. Front Immunol. 2024;15(NA). PMC10917928, F1
Pathway figure: TCM polysaccharides’ role in regulating tumor innate immune response
